CUL7: pathway-derived functional interactions
Reactome functional interaction network. Organism: Homo sapiens.

- CUL7 inhibits (-) [inhibition] BIRC5, RPS27A, UBA52, UBB, UBC.
- CUL7 is functionally linked, without direction, to [same complex, same reaction, shared input] CUL9, RBX1.
- CUL7 is functionally linked, without direction, to [same complex] CCDC8, FBXW8, GLMN, OBSL1, SKP1.